Organism: Bos taurus
Type: enzyme
EC: 1.2.1.28, 1.2.1.5, 1.2.1.7, 1.2.1.48
General function: Energy production and conversion
Specific function: Oxidizes medium and long chain saturated and unsaturated aldehydes. Metabolizes also benzaldehyde. Low activity towards acetaldehyde and 3,4-dihydroxyphenylacetaldehyde. May not metabolize short chain aldehydes. May use both NADP(+) and NAD(+) as cofactors. May have a protective role against the cytotoxicity induced by lipid peroxidation.

Reactions
Pristanal + NAD + Water => Pristanic acid + NADH
Glyceric acid + NADP + Water <=> Glyceraldehyde + NADPH
Homovanillin + NADP + Water => p-Hydroxyphenylacetic acid + NADPH
3-Methoxy-4-hydroxyphenylglycolaldehyde + NADP + Water => Vanillylmandelic acid + NADPH

Associated metabolites
NAD; Acetaldehyde

Pathways
Acetate from ethanol: step 2/2; Alcohol metabolism; Ethanol Degradation (SMP0087192)

Protein: Aldehyde dehydrogenase family 3 member B1 (gene ALDH3B1, UniProt Q1JPA0, BMDBP00989)